Type: small molecule
Organism: Homo sapiens

Targets:
- [this small molecule] up-regulates Fatty_Acid_Biosynthesis (phenotype) (indirect). PMID 24692351
- [this small molecule] up-regulates Skeletal_muscle_differentiation (phenotype) (indirect). PMID 24692351
- [this small molecule] up-regulates Thermogenesis (phenotype) (indirect). PMID 24692351
- [this small molecule] up-regulates the activity of THR (protein family) by chemical activation. PMID 2158622
- [this small molecule] up-regulates the activity of THRA by chemical activation. PMID 2158622
- [this small molecule] up-regulates the activity of THRB by chemical activation. PMID 2158622
- [this small molecule] up-regulates the quantity of 3,3',5'-triiodothyronine (small molecule) as its precursor. PMID 8755651, PMID 1400883, PMID 12746313, PMID 34674502
- [this small molecule] up-regulates the quantity of iodide (small molecule) as its precursor. PMID 8755651, PMID 12746313, PMID 34674502

Regulator: L-thyroxine
Identifier: CHEBI:18332